MNXR104362: Succinylglutamate desuccinylase

Reaction: N-succinyl-L-glutamate (MNXM1757) + H2O (WATER) = succinate (MNXM25) + L-glutamate (MNXM741173)
Mass and charge balanced.
EC numbers: 3.5.1.96 (succinylglutamate desuccinylase)

The same reaction in each source database:
- BiGG SGDS (Succinylglutamate desuccinylase): L-Glutamate + Succinate = H2O H2O + N2-Succinyl-L-glutamate
- KEGG R00411 (N-succinyl-L-glutamate amidohydrolase): N-Succinyl-L-glutamate + H2O <=> L-Glutamate + Succinate
- MetaCyc SUCCGLUDESUCC-RXN: N2-succinylglutamate + H2O => L-glutamate + succinate
- Rhea 15169: N-succinyl-L-glutamate + H2O = L-glutamate + succinate
- ModelSEED rxn00291 (N-succinyl-L-glutamate amidohydrolase; AstE; N2-succinylglutamate desuccinylase; R00411; Succinylglutamate desuccinylase; succinylglutamate desuccinylase): H2O + N-Succinyl-L-glutamate = L-Glutamate + Succinate
- ModelSEED rxn32708 (N-succinyl-L-glutamate amidohydrolase; AstE; N2-succinylglutamate desuccinylase; Succinylglutamate desuccinylase; rxn571_g; succinylglutamate desuccinylase): H2O + N-Succinyl-L-glutamate = L-Glutamate + Succinate
- VMH SGDS: Water + N2-Succinyl-L-glutamate => L-glutamate + Succinate
